One subsystem of Fuentealb2016 - Genome-scale metabolic reconstruction (iPF215) of Piscirickettsia salmonis LF-89 (BioModels MODEL1610250000), a genome-scale metabolic model of Piscirickettsia salmonis: 8 reactions and 7 genes.

1. dUTP nucleotidohydrolase, EC 3.6.1.19, 3.6.1.23
   dUTP + H2O (cpd00001_c0_c) => dUMP + PPi (cpd00012_c0_c)  (cytoplasm)
   Genes: 0000000.0.peg.546

2. ATP:dTMP phosphotransferase, EC 2.7.4.4, 2.7.4.9
   dUMP + ATP => ADP (cpd00008_c0_c) + dUDP  (cytoplasm)
   Genes: 0000000.0.peg.578

3. 5'-nucleotidase (dUMP), EC 3.1.3.5
   dUMP + H2O (cpd00001_c0_c) => H+ (cpd00067_c0_c) + Phosphate (cpd00009_c0_c) + Deoxyuridine  (cytoplasm)
   Genes: 0000000.0.peg.1310 and 0000000.0.peg.199

4. ATP:deoxyuridine 5'-phosphotransferase, EC 2.7.1.21
   ATP + Deoxyuridine => dUMP + ADP (cpd00008_c0_c)  (cytoplasm)
   Genes: 0000000.0.peg.789

5. ATP:thymidine 5'-phosphotransferase, EC 2.7.1.21
   Thymidine + ATP => ADP (cpd00008_c0_c) + dTMP  (cytoplasm)
   Genes: 0000000.0.peg.789

6. Thymidylate 5'-phosphohydrolase, EC 3.1.3.35, 3.1.3.5
   dTMP + H2O (cpd00001_c0_c) => H+ (cpd00067_c0_c) + Thymidine + Phosphate (cpd00009_c0_c)  (cytoplasm)
   Genes: 0000000.0.peg.199

7. ATP:dTMP phosphotransferase, EC 2.7.4.12, 2.7.4.13, 2.7.4.9
   dTMP + ATP => dTDP + ADP (cpd00008_c0_c)  (cytoplasm)
   Genes: 0000000.0.peg.351

8. ATP:nucleoside-diphosphate phosphatransferase, EC 2.7.4.6
   dTDP + ATP => ADP (cpd00008_c0_c) + TTP  (cytoplasm)
   Genes: 0000000.0.peg.295

Subsystem: biosintesis pirimidina T